Compound: Salicyl-[peptidyl-carrier protein]
KEGG compound C22394
Also called: Salicyl-[pcp]

Properties:
- Formula: C7H5O2SR

Reactions:
- (Salicyl)adenylate + Peptidyl-carrier protein <=> AMP + Salicyl-[peptidyl-carrier protein] (R12804, EC 6.2.1.61)
- ATP + Salicylate + Peptidyl-carrier protein <=> AMP + Diphosphate + Salicyl-[peptidyl-carrier protein] (R12805, EC 6.2.1.61)

Comment:
- Generic compound in reaction hierarchy
- R = PCP (peptidyl carrier protein)
